RNA-binding protein 4 (gene RBM4, UniProt Q9BWF3, HMDBP08531, locus 11q13); also called Lark homolog, RNA-binding motif protein 4, RNA-binding motif protein 4a, hLark

Organism: Homo sapiens
Location: Nucleus; Nucleus; Cytoplasm; nucleolus
General function: Involved in nucleotide binding
Specific function: May play a role in alternative splice site selection during pre-mRNA processing
Domains: RRM_1 (PF00076), zf-CCHC (PF00098)

Associated metabolites
Guanosine triphosphate

Gene Ontology
Function: ion binding; cation binding; metal ion binding; binding; nucleotide binding; transition metal ion binding; zinc ion binding; nucleic acid binding

References
PMID 14702039, PMID 15489334, PMID 15592455, PMID 17974005, PMID 9169144, PMID 12469345, PMID 12628928